Ortholog: 5-keto-L-gluconate epimerase
KEGG ortholog K22233
Symbol: iolO
EC: 5.1.-.-

Reactions catalysed:
  5-Dehydro-L-gluconate <=> D-Tagaturonate (R11772)

Pathways:
  Inositol phosphate metabolism (map00562)
  Metabolic pathways (map01100)

Cross-references:
  COG: COG1082

References:
  Rodionova IA et al. Novel inositol catabolic pathway in Thermotoga maritima. Environ Microbiol 15:2254-66 (2013) doi:10.1111/1462-2920.12096
